apigeninidin 5-O-glucoside biosynthesis

Organisms with evidence: Zea mays, Sinningia cardinalis, Zea mays
Source: PlantCyc 17.0

Identifier: PWY-7253
Pathway class: Anthocyanin Biosynthesis
Linked pathways: (2S)-naringenin -> luteolin biosynthesis
Expected taxonomic range: Viridiplantae
References: PMID 11402179, 15944692, 16832053, 12667486, 20458497

Summary:
Anthocyanins can be divided in two groups, the common 3-hydroxyanthocyanins which bear a hydroxyl group at the 3-position of the C-ring and the rare 3-deoxyanthocyanidins which are lacking this hydroxyl group. 3-Deoxyanthocyanidins are found mostly in mosses and ferns and have been reported in higher plants especially in the New World angiosperm families Gesneriaceae and Bignoniaceae and some members of the Poaceae such as maize, sorghum and sugarcane. In the highly developed Gesneriaceae species the 3-deoxyanthocyanidins are mostly involved in providing orange-red to scarlet flower colors which have been discussed as attractants for bird pollinators. In addition, they are known to be induced as phytoalexins in response to pathogenic attacks in apple and sorghum [PMID 12667486]. The occurrence of the 3-deoxyanthocyanidins apigeninidin (this pathway) and luteolinidin has been reported from petals of Sinningia cardinalis and silk tissue of maize. Both 3-deoxyanthocyanidins are precursors to the corresponding 5-O-glucosides, i.e. apigeninidin 5-O-glucoside (this pathway) and luteolinidin 5-O-glucoside (see luteolinidin 5-O-glucoside biosynthesis) and the polymerized phlobaphenes in maize [PMID 11402179]. The first committed step of the pathway is the reduction of the respective flavanones forming flavan 4-ols. The structures of the flavan 4-ols have been questioned and a retrodihydrochalcone structure (2,4,4',6-tetrahydroxydihydrochalcone) proposed instead. However, further research is needed to address this question in more detail. Naringenin is the flavanone that starts the apigeninidin 5-O-glucoside biosynthesis. The flavanone 4-reductase catalyzing this reaction has been purified and characterized from Sinningia and maize. It could be demonstrated that the enzyme had a dual activity as it also accepted dihydroflavonols, hence acted as dihydroflavonol 4-reductase (DFR)/flavanone 4-reductase (FNR). The formation of 3-deoxyanthocyanins is influenced by the activity of the flavonoid 3-hydroxylase (F3H), an enzyme involved in the formation of 3-hydroxyanthocyanins, which also competes for the available flavanones. Is the F3H inhibited, e.g in prohexadione-calcium treated Malus [PMID 12667486] or naturally absent or suppressed in certain genotypes the flavanone 4-reductase directs the substrate flow towards the 3-deoxyanthocyanin biosynthesis as no flavan-3,4-diols are available for the dihydroflavonol 4-reductase to act on. The specific anthocyanidin synthase activity which converts the flavanones (here apiforol) to the 3-deoxyanthocyanidins, i.e. apigeninidin has been shown to be expressed in petals of Sinningia but has not yet been purified and characterized. The final step in the pathway is the formation of the 5-O-glucosides which is catalyzed by the 3-deoxyanthocyanin 5-Oglucosyltransferase. This enzyme has been identified and biochemically characterized in petals of Sinningia cardinalis and shown to be very specific for the 3-deoxyanthocyanidins luteolinidin and apigeninidin (this pathway) because it did not accept any other flavonoid substrates (flavonols, flavones, flavanones, 3-hydroxyanthocyanidins) [PMID 20458497]. It has been classified as an UGT88 enzyme, a phylogenetic clade which involves anthocyanidin 5,3-O-glycosyltransferase (see rose anthocyanin biosynthesis I (via cyanidin 5-O-β-D-glucoside)) [PMID 15944692] and chalcone 4'-O-glucosyltransferase (see aurone biosynthesis) [PMID 16832053].

Steps:
1. (2S)-naringenin + NADPH + H+ => apiforol + NADP+ (EC 1.1.1.234; RXN-14425)
   enzyme: naringenin 4-reductase [Sinningia cardinalis], encoded by DFR/FNR; inhibited by p-chloromercuribenzoate. Note: A flavanone 4-reductase catalyzing the NADPH dependent reduction of the flavanones eriodictyol and naringenin yielding the respective flavan 4-ols luteoforol and apiforol has been isolated, partially purified and biochemically characterized from flowers of Sinningia cardinalis. Both luteoforol and apiforol are considered intermediates in the 3-deoxyanthocyanin biosynthesis, represent the direct precursors for luteolinidin and apigeninidin and are analogous to the flavan-3,4-diols in the 3-hydroxyanthocyanin biosynthesis (e.g. leucopelargonidin and leucocyanidin biosynthesis). The cofactor for the flavanone 4-reductase catalyzed reaction NADPH could be substituted by NADH (relative activity 77%) and the enzyme also accepted dihydroflavonols with lower efficiency. It has been proposed that the flavanone 4-reductase may have been either derived from a dihydroflavonol 4-reductase or is the same enzyme catalyzing both substrates. The flavanone 4-reductase activity was proven through heterologous expression of the DFR/FNR gene in yeast where the catalysis of luteoforol and apiforol from their respective flavan-4-ol precursors eriodictyol and naringenin was confirmed. The DFR/FNR gene was highly expressed during the various stages of developing petals in Sinningia cardinalis.
   enzyme: naringenin 4-reductase (cv Pirat) [Zea mays], gene not recorded (protein dihydroflavonol 4-reductase/flavanone 4-reductase); inhibited by o-phenanthroline, p-hydroxymercuribenzoate. Note: The enzyme expressing dihydroflavonol 4-reductase (DFR) activity in Zea mays has been partially purified from silk tissues of maize lines which either accumulate exclusively 3-hydroxyanthocyanins (cultivar Pirat) or both a mixture of 3-hydroxy- and 3-deoxyanthocyanins or exclusively 3-deoxyanthocyanins (cultivar sm). Despite those differences It could be demonstrated that the DFR in all cultivars of maize also possessed flavanone 4-reductase (FNR) activity catalyzing the reduction of eriodictyol and naringenin and yielding the respective flavan 4-ols luteoforol and apiforol indicating that the enzyme actually expresses dual DFR/FNR activity. Eriodictyol was a much better substrate than naringenin for the FNR but naringenin may be the sole substrate in the absence of flavanone 3-hydroxylase (FHT) and flavonoid 3'-hydroxylase (F3'H) activity. The cofactor of the DFR/FNR (cv Pirat) for the reaction NADPH could be replaced by NADH (60% relative activity). The flavanone 4-reductase activity was also proven by recombinant expression of the maize A1 in a Petunia transgenic line where the usually absent flavanone 4-reductase activity could be confirmed. In addition, the A1 gene of maize heterologously expressed in yeast also showed both DFR and FNR activities.
   enzyme: naringenin 4-reductase (cv sm) [Zea mays], gene not recorded (protein dihydroflavonol 4-reductase/flavanone 4-reductase); inhibited by p-hydroxymercuribenzoate, o-phenanthroline. Note: The enzyme expressing dihydroflavonol 4-reductase (DFR) activity in Zea mays has been partially purified from silk tissues of maize lines which either accumulate exclusively 3-hydroxyanthocyanins (cultivar Pirat) or both a mixture of 3-hydroxy- and 3-deoxyanthocyanins or exclusively 3-deoxyanthocyanins (cultivar sm). Despite those differences It could be demonstrated that the DFR in all cultivars of maize also possessed flavanone 4-reductase (FNR) activity catalyzing the reduction of eriodictyol and naringenin and yielding the respective flavan 4-ols luteoforol and apiforol indicating that the enzyme actually expresses dual DFR/FNR activity. Eriodictyol was a much better substrate than naringenin for the FNR but naringenin may be the sole substrate in the absence of flavanone 3-hydroxylase (FHT) and flavonoid 3'-hydroxylase (F3'H) activity. The cofactor of the DFR/FNR (cv sm) for the reaction NADPH could be replaced by NADH (15% relative activity).
   enzyme: naringenin 4-reductase [Zea mays], encoded by A1. Note: The gene A1 encoding the dihydroflavonol 4-reductase (DFR) has been identified in Zea mayz and recombinant expressed to determine the scope of its molecular function. It could be demonstrated that the DFR of maize also possessed flavanone 4-reductase (FNR) activity catalyzing the reduction of eriodictyol and naringenin and yielding the respective flavan 4-ols luteoforol and apiforol indicating that the A1 gene actually expresses an enzyme with dual DFR/FNR activity. The flavanone 4-reductase activity was also proven by recombinant expression of the maize A1 in a Petunia transgenic line where the usually absent flavanone 4-reductase activity could be confirmed. In addition, the A1 gene of maize heterologously expressed in yeast also showed both DFR and FNR activities.
2. apiforol + 2-oxoglutarate + dioxygen => apigeninidin + succinate + CO2 + H2O (EC 1.14.20; RXN-14426)
   no enzyme is linked to this step in the database
3. UDP-α-D-glucose + apigeninidin => apigeninidin 5-O-β-D-glucoside + UDP + H+ (EC 2.4.1; RXN-14427)
   enzyme: apigeninidin 5-O-glucosyltransferase [Sinningia cardinalis], encoded by UGT5; evidence: PMID 20458497. Note: The activity of a 3-deoxyanthocyanin 5-O-glucosyltransferase glucosylating luteolinidin and apigeninidin to form luteolinidin 5-O-glucoside and apigeninidin 5-O-glucoside respectively, was identified in petal flower extracts of Sinningia cardinalis. Utilizing petal cDNA a degenerate PCR approach was used to detect candidate genes which were subjected to biochemical testing. The remaining gene responsive to 3-deoxyanthocyanidin substrates, i.e. UGT5 was recombinant expressed in Escherichia coli and shown to specifically catalyze the 5-O-glucosylation of the 3-deoxyanthocyanidins luteolinidin and apigeninidin. Other flavonoid substrates such as flavonols, flavones, and flavanones as well as 3-hydroxyanthocyanidins were not accepted indicating its specific involvement into the 3-deoxyanthocyanidin pathway. Phylogenetic analysis shows that UGT5 belongs into the UGT88 clade. It displays a high amino acid identity (47%) with the UGT88 enzyme anthocyanidin 5,3-O-glycosyltransferase of the rose anthocyanin biosynthesis I (via cyanidin 5-O-β-D-glucoside) and has the same catalytic mechanism of preferring the 5-O-position of the A-ring.

Genes (3): DFR/FNR, A1, UGT5
